# ANKRA2-CCDC8-OBSL1-CUL7 complex

Organism: Homo sapiens
Source: CORUM
Cell line: HEK 293 cells
Purification: anti tag coimmunoprecipitation
Reference: PMID 25752541

These results indicate that OBSL1 serves as a scaffold to bridge interaction ofCUL7 with CCDC8, which in turn associates with ANKRA2. ANKRA2 inhibits CUL7 interaction with HDAC4/5.

Subunits (4):
- ANKRA2 (ankyrin repeat family A member 2): Ankyrin repeat family A protein 2
- CCDC8 (coiled-coil domain containing 8 subunit of 3M complex): Coiled-coil domain-containing protein 8
- CUL7 (cullin 7): Cullin-7
- OBSL1 (obscurin like cytoskeletal adaptor 1): Obscurin-like protein 1

Disease: The CCDC8, CUL7, and OBSL1 genes are mutated in patients with 3M syndrome. The unexpected identification of CCDC8 as a major partner of ANKRA2 suggests an important role of ANKRA2 in 3M syndrome.
